Reaction: NADH + H+ + 6-tert-Butyl-2,3-epoxy-5-cyclohexene-1,4-dione <-> NAD+ + 6-tert-Butyl-2,3-epoxy-4(R)-hydroxy-5-cyclohexene-1-one (SABIO-RK)
MetaNetX Reaction: MNXR130607

Rattus norvegicus: 3(or 17)beta-hydroxysteroid dehydrogenase (EC 1.1.1.51), Akr1c12 (Q2MHD9). Source: Purification and some properties of two enzymes from rat liver cytosol that catalyze carbonyl reduction of 6-tert-butyl-2, 3-epoxy-5-cyclohexene-1,4-dione, a metabolite of 3-tert-butyl-4-hydroxyanisole (PMID 9882448).
  H+ + NADH + 6-tert-Butyl-2,3-epoxy-5-cyclohexene-1,4-dione => NAD+ + 6-tert-Butyl-2,3-epoxy-4(R)-hydroxy-5-cyclohexene-1-one; tissue liver; rate law Michaelis-Menten; pH 6, 30 °C; concentration(6-tert-Butyl-2,3-epoxy-5-cyclohexene-1,4-dione) 0.0002 M, Km(NADH) 2.9e-05 M